Automatic matches of the figure's words to Homo sapiens gene names (unchecked): STMN1, ELK1, SRF, TNF, TRADD, MAX, MEF2C, GCK, FAS, DAXX, CDC25B, CDC42, PAK1, PAK2, EGF

Caption: MAPK signaling pathway
Paper: MAPK signaling reprogramming via integrative TCM-Western medicine strategy: mechanistic interactions between bioactive herbal components and chemotherapy in ovarian cancer therapy — a comprehensive review. Shiwen Wang, et al. J Ovarian Res. 2026;19(NA). PMC12951978, F1
Pathway figure: MAPK signaling reprogramming via integrative TCM-Western medicine strategy: mechanistic interactions between bioactive herbal components and chemotherapy in ovarian cancer therapy — a comprehensive review
